3-vinyl-[4H]-1,2-dithin (cpd25635) in ModelSEED biochemistry

formula C6H8S2, charge 0, mass 144.0; SMILES C=CC1CC=CSS1; InChIKey NLHCAGKOLUBCBZ-UHFFFAOYSA-N

MetaCyc CPD-9296

Formed in:
- 4 prop-2-enethial <=> 2-vinyl-[4H]-1,3-dithin + 3-vinyl-[4H]-1,2-dithin (rxn25222)
- 2 prop-2-enethial => 3-vinyl-[4H]-1,2-dithin (rxn48408)